Caption: Dots and lines represented differential metabolites and DEGs, respectively. Red, model vs. control; green, quercetin vs. model; blue, shared metabolites and DEGs
Paper: Integrated transcriptomic and metabolomic analyses reveal the mechanism by which quercetin inhibits reflux esophagitis in rats. Zheng Guo, et al. PLoS One. 2025;20(5). PMC12054900, F5
Pathway figure: Integrated transcriptomic and metabolomic analysis in iPath 3.0 to visualize the KEGG general metabolic pathway maps
